Enzyme: Transferred to 1.7.2.1
EC 1.9.3.2
Class: Oxidoreductases > Acting on a heme group of donors > With oxygen as acceptor

Comment
- Transferred entry: Pseudomonas cytochrome oxidase. Now included with EC 1.7.2.1, nitrite reductase (NO-forming)

History
- EC 1.9.3.2 created 1965, deleted 2002
